Text mining of the figure suggests these Homo sapiens genes: AMH, BCL2L10, SRY

Caption: The bipotential gonad differentiates into male or female in response to a signaling pathway that involves anti-Müllerian hormone/Müllerian inhibiting substance (AMH/MIS), a member or the TGF-β family. In males, the sex-determining region of chromosome Y (SRY) expression activates AMH/MIS expression, which signals via ALK-3/BMPRIA and Smad1, 5, and/or 8. This leads to differentiation of Leydig cells and expression of testosterone, resulting in the regression of the Müllerian ducts. In the absence of SRY, AMH/MIS, and testosterone, Wolffian duct regression occurs, resulting in Müllerian duct maintenance and development of a female reproductive tract.
Paper: The TGF-β Family in the Reproductive Tract. Diana Monsivais, et al. Cold Spring Harb Perspect Biol. ;9(10):a022251. PMC5554737, Figure 4
Pathway figure: The bipotential gonad differentiates into male or female in response to a signaling pathway that involves anti-Müllerian hormone/Müllerian inhibiting substance (AMH/MIS), a member or the TGFB family
